6-(4-fluorophenyl)-2,3-dihydro-5-(4-pyridinyl)imidazo(2,1-b)thiazole
Homo sapiens, Comparative Toxicogenomics Database, MeSH C052026

6-(4-fluorophenyl)-2,3-dihydro-5-(4-pyridinyl)imidazo(2,1-b)thiazole results in decreased expression of protein:
- TNF (PMID 7575673)

Interactions in context:
- [6-(4-fluorophenyl)-2,3-dihydro-5-(4-pyridinyl)imidazo(2,1-b)thiazole results in decreased phosphorylation of MAPK14 protein] which results in decreased expression of TOP2A protein (PMID 15753397)
- 6-(4-fluorophenyl)-2,3-dihydro-5-(4-pyridinyl)imidazo(2,1-b)thiazole inhibits the reaction [bisphenol A results in increased expression of NFKB1 protein] (PMID 20499049)
- 6-(4-fluorophenyl)-2,3-dihydro-5-(4-pyridinyl)imidazo(2,1-b)thiazole inhibits the reaction [Lipopolysaccharides results in increased expression of PTGS2 protein] (PMID 7575673)
- 6-(4-fluorophenyl)-2,3-dihydro-5-(4-pyridinyl)imidazo(2,1-b)thiazole inhibits the reaction [bisphenol A results in increased expression of RELA protein] (PMID 20499049)
